Inorganic Ion Transport and Metabolism in Escherichia coli ATCC 8739
Subsystem of iEcolC_1368, a genome-scale metabolic model of Escherichia coli ATCC 8739. It holds 117 reactions and 80 genes.

- Silver [cytosol] + H+ [extracellular space] -> Silver [extracellular space] + H+ [cytosol]. Silver transport out via proton antiport, encoded by EcolC_3074 and EcolC_3073 and EcolC_3072 and EcolC_3071. MetaNetX MNXR95620.
- 2 Aerobactin + FADH2 -> 2 Aerobactin minus Fe3 + FAD + 2 Fe2+ + 2 H+ in the cytosol. Aerobactin reductase, no gene assigned. MetaNetX MNXR95924.
- Aerobactin minus Fe3 [cytosol] + H+ [periplasm] -> Aerobactin minus Fe3 [periplasm] + H+ [cytosol]. Aerobactin secretion (to periplasm), no gene assigned. MetaNetX MNXR95931.
- Fe2+ [cytosol] + H+ [periplasm] -> Fe2+ [periplasm] + H+ [cytosol]. Iron (Fe+2) transport out via proton antiport (periplasm), encoded by EcolC_4103. Rhea 29441, 29439; MetaNetX MNXR99506.
- 4 Fe2+ + 4 H+ + O2 -> 4 Iron (Fe3+) + 2 H2O in the periplasm. Ferroxidase (EC 1.16.3.1), encoded by EcolC_3536. Rhea 11437, 11149; KEGG R00078; MetaNetX MNXR99561.
- ATP [cytosol] + Iron (Fe3+) [periplasm] + H2O [cytosol] -> ADP [cytosol] + Iron (Fe3+) [cytosol] + H+ [cytosol] + Phosphate [cytosol]. Iron (III) transport via ABC system (periplasm to cytoplasm) (EC 3.6.3.30), no gene assigned. Rhea 12335, 12332; MetaNetX MNXR99525.
- ATP [cytosol] + Fe2+ [periplasm] + H2O [cytosol] -> ADP [cytosol] + Fe2+ [cytosol] + H+ [cytosol] + Phosphate [cytosol]. Iron (II) transport via ABC system (periplasm), encoded by EcolC_0304. MetaNetX MNXR99504.
- Fe2+ [periplasm] + H+ [periplasm] -> Fe2+ [cytosol] + H+ [cytosol]. Iron (II) transport in via proton symport (periplasm), encoded by EcolC_1278. Rhea 29579, 29582; MetaNetX MNXR99501.
- Fe2+ [periplasm] -> Fe2+ [cytosol]. Iron (+2) transport in via permease (no H+), encoded by EcolC_0658. Rhea 28488, 28487; MetaNetX MNXR99505.
- 2 Aerobactin + Reduced FMN -> 2 Aerobactin minus Fe3 + 2 Fe2+ + FMN + 2 H+ in the cytosol. Aerobactin reductase, no gene assigned. MetaNetX MNXR95925.
- 2 Aerobactin + Reduced riboflavin -> 2 Aerobactin minus Fe3 + 2 Fe2+ + 2 H+ + Riboflavin in the cytosol. Aerobactin reductase, no gene assigned. MetaNetX MNXR95926.
- Aerobactin minus Fe3 + Iron (Fe3+) -> Aerobactin in the extracellular space. Aerobactin Fe-loading reaction (spontaneous), spontaneous (no gene). MetaNetX MNXR95928.
- Calcium [cytosol] + H+ [periplasm] -> Calcium [periplasm] + H+ [cytosol]. Calcium (Ca+2) transport out via proton antiport (periplasm), encoded by EcolC_2407. MetaNetX MNXR96437.
- Calcium [cytosol] + Sodium [periplasm] <-> Calcium [periplasm] + Sodium [cytosol]. Calcium / sodium antiporter (1:1), encoded by EcolC_0504. Rhea 29258, 29256; MetaNetX MNXR96460.
- 2 Chloride [periplasm] + H+ [cytosol] -> 2 Chloride [cytosol] + H+ [periplasm]. Chloride transport out via proton antiport (2:1) (periplasm), encoded by EcolC_3504 or EcolC_2038. Rhea 29569, 29567; MetaNetX MNXR96796.
- 2 Coprogen + FADH2 -> 2 Coprogen unloaded (no Fe(III)) + FAD + 2 Fe2+ + 2 H+ in the cytosol. Coprogen(Fe(III)) reductase, no gene assigned. MetaNetX MNXR96868.
- Coprogen unloaded (no Fe(III)) [cytosol] + H+ [periplasm] -> Coprogen unloaded (no Fe(III)) [periplasm] + H+ [cytosol]. Coprogen unloaded secretion, no gene assigned. MetaNetX MNXR96872.
- Coprogen unloaded (no Fe(III)) [periplasm] + H+ [periplasm] -> Coprogen unloaded (no Fe(III)) [extracellular space] + H+ [cytosol]. Coprogen unloaded secretion (extracellular), no gene assigned. MetaNetX MNXR96871.
- Coprogen unloaded (no Fe(III)) + Iron (Fe3+) -> Coprogen in the extracellular space. Coprogen Fe-loading reaction (spontaneaous), spontaneous (no gene). MetaNetX MNXR96874.
- 2 Coprogen + Reduced FMN -> 2 Coprogen unloaded (no Fe(III)) + 2 Fe2+ + FMN + 2 H+ in the cytosol. Coprogen(Fe(III)) reductase, no gene assigned. MetaNetX MNXR96869.
- 2 Coprogen + Reduced riboflavin -> 2 Coprogen unloaded (no Fe(III)) + 2 Fe2+ + 2 H+ + Riboflavin in the cytosol. Coprogen(Fe(III)) reductase, no gene assigned. MetaNetX MNXR96870.
- ATP [cytosol] + Cu+ [cytosol] + H2O [cytosol] -> ADP [cytosol] + Cu+ [periplasm] + H+ [cytosol] + Phosphate [cytosol]. Copper (Cu +1) ABC transporter (periplasm) (EC 3.6.3.54), encoded by EcolC_3132. Rhea 25795, 25794; MetaNetX MNXR96949.
- 4 Cu+ + 4 H+ + O2 -> 4 Copper + 2 H2O in the periplasm. Cuprous Oxidase (Cu+1) (EC 1.16.3), encoded by EcolC_3536. Rhea 30086, 30085; MetaNetX MNXR96948.
- Copper [periplasm] -> Copper [cytosol]. Copper transport in via permease (no H+), encoded by EcolC_0658. Rhea 28705, 28706; MetaNetX MNXR96951.
- ATP [cytosol] + Copper [cytosol] + H2O [cytosol] -> ADP [cytosol] + Copper [periplasm] + H+ [cytosol] + Phosphate [cytosol]. Copper (Cu+2) ABC transporter (periplasm) (EC 3.6.3.4), encoded by EcolC_0247. Rhea 10376, 10377; MetaNetX MNXR96950.
- Hydrogen cyanide + Thiosulfate -> H+ + Sulfite + Thiocyanate in the periplasm. Cyanide sulfurtransferase (periplasmic) (EC 2.8.1.1), encoded by EcolC_2317. Rhea 16883, 16884; KEGG R01931; MetaNetX MNXR138187.
- ATP [cytosol] + Fe-enterobactin [periplasm] + H2O [cytosol] -> ADP [cytosol] + Fe-enterobactin [cytosol] + H+ [cytosol] + Phosphate [cytosol]. Fe-enterobactin transport via ABC system (periplasm) (EC 3.6.3.34), encoded by EcolC_3052 and EcolC_3056 and EcolC_3054 and EcolC_3055. MetaNetX MNXR99546.
- Fe-enterobactin + 3 H2O -> 3 2,3-dihydroxybenzoylserine + Iron (Fe3+) + 3 H+ in the cytosol. Enterochelin Esterase (Fe containing), encoded by EcolC_3060. Rhea 30114, 30111; MetaNetX MNXR97935.
- FADH2 + 2 Fe-enterobactin -> 2 Enterochelin + FAD + 2 Fe2+ + 2 H+ in the cytosol. Fe-enterobactin reduction (Fe(III)-unloading), no gene assigned. MetaNetX MNXR99543.
- Enterochelin + 3 H2O -> 3 2,3-dihydroxybenzoylserine + 3 H+ in the cytosol. Enterochelin Esterase (EC 3.1.1), encoded by EcolC_3060. Rhea 28021, 28019; MetaNetX MNXR97934.
- Enterochelin + H2O -> 2-3-dihydroxybenzoylserine trimer in the cytosol. Enterobactin hydrolase, encoded by EcolC_3060. MetaNetX MNXR97938.
- 2 Fe-enterobactin + Reduced FMN -> 2 Enterochelin + 2 Fe2+ + FMN + 2 H+ in the cytosol. Fe-enterobactin reduction (Fe(III)-unloading), no gene assigned. MetaNetX MNXR99544.
- 2 Fe-enterobactin + Reduced riboflavin -> 2 Enterochelin + 2 Fe2+ + 2 H+ + Riboflavin in the cytosol. Fe-enterobactin reduction (Fe(III)-unloading), no gene assigned. MetaNetX MNXR99545.
- Enterochelin [periplasm] + H+ [periplasm] -> Enterochelin [extracellular space] + H+ [cytosol]. Enterochelin transport (secretion periplasm), encoded by EcolC_0662. MetaNetX MNXR99548.
- Enterochelin + Iron (Fe3+) -> Fe-enterobactin in the extracellular space. Enterobactin Fe(III) binding (spontaneous), spontaneous (no gene). MetaNetX MNXR99547.
- ATP [cytosol] + Generic ferrioxamine-Fe-III [periplasm] + H2O [cytosol] -> ADP [cytosol] + Generic ferrioxamine-Fe-III [cytosol] + H+ [cytosol] + Phosphate [cytosol]. Ferroxamine transport via ABC system (periplasm), encoded by EcolC_3506 and EcolC_3508 and EcolC_3507. MetaNetX MNXR143100.
- FADH2 + 2 Generic ferrioxamine-Fe-III -> FAD + 2 Fe2+ + 2 Ferroxamine minus Fe(3) + 2 H+ in the cytosol. Ferroxamine reductase, encoded by EcolC_3688. MetaNetX MNXR143097.
- Ferroxamine minus Fe(3) [cytosol] + H+ [periplasm] -> Ferroxamine minus Fe(3) [periplasm] + H+ [cytosol]. Ferroxamine (minus Fe3) secretion (to periplasm), no gene assigned. MetaNetX MNXR99555.
- Ferroxamine minus Fe(3) [periplasm] + H+ [periplasm] -> Ferroxamine minus Fe(3) [extracellular space] + H+ [cytosol]. Ferroxamine (minus Fe3) secretion (to extracellular), no gene assigned. MetaNetX MNXR99554.
- Iron (Fe3+) + Ferroxamine minus Fe(3) -> Generic ferrioxamine-Fe-III in the extracellular space. Ferroxamine Fe3-loading reaction (spontaneous), spontaneous (no gene). MetaNetX MNXR143101.
- 2 Generic ferrioxamine-Fe-III + Reduced FMN -> 2 Fe2+ + 2 Ferroxamine minus Fe(3) + FMN + 2 H+ in the cytosol. Ferroxamine reductase, encoded by EcolC_3688. MetaNetX MNXR143098.
- 2 Generic ferrioxamine-Fe-III + Reduced riboflavin -> 2 Fe2+ + 2 Ferroxamine minus Fe(3) + 2 H+ + Riboflavin in the cytosol. Ferroxamine reductase, encoded by EcolC_3688. MetaNetX MNXR143099.
- Reduced FMN + Isethionic acid + O2 -> FMN + Glycolaldehyde + H2O + H+ + Sulfite in the cytosol. FMNH2-dependent monooxygenase (EC 1.14.14.5), encoded by EcolC_2661. Rhea 29718, 29715; MetaNetX MNXR99485.
- Reduced FMN + Methanesulfonate + O2 -> Formaldehyde + FMN + H2O + H+ + Sulfite in the cytosol. FMNH2-dependent monooxygenase (methanesulfonate) (EC 1.14.14.34, 1.14.14.5), encoded by EcolC_2661. Rhea 29307, 29309; KEGG R10206; MetaNetX MNXR99487.
- Ethanesulfonate + Reduced FMN + O2 -> Acetaldehyde + FMN + H2O + H+ + Sulfite in the cytosol. FMNH2-dependent monooxygenase (ethanesulfonate), encoded by EcolC_2661. Rhea 29730, 29727; MetaNetX MNXR99489.
- Butanesulfonate + Reduced FMN + O2 -> Butanal + FMN + H2O + H+ + Sulfite in the cytosol. FMNH2-dependent monooxygenase (butanesulfonate) (EC 1.14.14.5), encoded by EcolC_2661. MetaNetX MNXR99491.
- Reduced FMN + O2 + Sulfoacetate -> FMN + Glyoxylate + H2O + H+ + Sulfite in the cytosol. FMNH2-dependent monooxygenase (sulfoacetate), encoded by EcolC_2661. Rhea 29312, 29311; MetaNetX MNXR99495.
- ATP [cytosol] + Fe(III)dicitrate [periplasm] + H2O [cytosol] -> ADP [cytosol] + 2 Citrate [cytosol] + Iron (Fe3+) [cytosol] + H+ [cytosol] + Phosphate [cytosol]. Iron transport from ferric-dicitrate via ABC system (periplasm), encoded by EcolC_0742 and EcolC_0741 and EcolC_0740 and EcolC_0739. MetaNetX MNXR99508.
- ATP [cytosol] + Ferric 2,3-dihydroxybenzoylserine [periplasm] + H2O [cytosol] -> ADP [cytosol] + Ferric 2,3-dihydroxybenzoylserine [cytosol] + H+ [cytosol] + Phosphate [cytosol]. Ferric 2,3-dihydroxybenzoylserine transport via ABC system (periplasm), encoded by EcolC_3052 and EcolC_3056 and EcolC_3054 and EcolC_3055. MetaNetX MNXR99511.
- Ferric 2,3-dihydroxybenzoylserine -> 2,3-dihydroxybenzoylserine + Iron (Fe3+) in the cytosol. Release of Fe(III) from ferric 2,3-dihydroxybenzoylserine, no gene assigned. MetaNetX MNXR99510.
- ATP [cytosol] + Fe(III)hydroxamate [periplasm] + H2O [cytosol] -> ADP [cytosol] + Fe(III)hydroxamate [cytosol] + H+ [cytosol] + Phosphate [cytosol]. Ferric-dicitrate transport via ABC system (periplasm), encoded by EcolC_3506 and EcolC_3508 and EcolC_3507. MetaNetX MNXR99519.
- FADH2 + 2 Fe(III)hydroxamate -> FAD + 2 Fe2+ + 2 Fe(III)hydoxamate, unloaded + 2 H+ in the cytosol. Fe(III)hydroxamate reductase, no gene assigned. MetaNetX MNXR99514.
- Fe(III)hydoxamate, unloaded [cytosol] + H+ [periplasm] -> Fe(III)hydoxamate, unloaded [periplasm] + H+ [cytosol]. Fe(III)hydroxamate unloaded secretion, no gene assigned. MetaNetX MNXR99517.
- Fe(III)hydoxamate, unloaded [periplasm] + H+ [periplasm] -> Fe(III)hydoxamate, unloaded [extracellular space] + H+ [cytosol]. Fe(III)hydroxamate unloaded secretion (extracellular), no gene assigned. MetaNetX MNXR99518.
- Iron (Fe3+) + Fe(III)hydoxamate, unloaded -> Fe(III)hydroxamate in the extracellular space. Fe(III) hydroxamate Fe-loading reaction (spontaneaous), spontaneous (no gene). MetaNetX MNXR99520.
- 2 Fe(III)hydroxamate + Reduced FMN -> 2 Fe2+ + 2 Fe(III)hydoxamate, unloaded + FMN + 2 H+ in the cytosol. Fe(III)hydroxamate reductase, no gene assigned. MetaNetX MNXR99515.
- 2 Fe(III)hydroxamate + Reduced riboflavin -> 2 Fe2+ + 2 Fe(III)hydoxamate, unloaded + 2 H+ + Riboflavin in the cytosol. Fe(III)hydroxamate reductase, no gene assigned. MetaNetX MNXR99516.
- ATP [cytosol] + Ferrichrome [periplasm] + H2O [cytosol] -> ADP [cytosol] + Ferrichrome [cytosol] + H+ [cytosol] + Phosphate [cytosol]. Ferrichrome transport via ABC system (periplasm) (EC 3.6.3.34), encoded by EcolC_3506 and EcolC_3508 and EcolC_3507. MetaNetX MNXR99535.
- FADH2 + 2 Ferrichrome -> FAD + 2 Fe2+ + 2 Ferrichrome minus Fe(III) + 2 H+ in the cytosol. Ferrichrome reductase, no gene assigned. MetaNetX MNXR99530.
- Ferrichrome minus Fe(III) [cytosol] + H+ [periplasm] -> Ferrichrome minus Fe(III) [periplasm] + H+ [cytosol]. Ferrichrome (minus Fe) secretion (to periplasm), no gene assigned. MetaNetX MNXR99534.
- Ferrichrome minus Fe(III) [periplasm] + H+ [periplasm] -> Ferrichrome minus Fe(III) [extracellular space] + H+ [cytosol]. Ferrichrome (minus Fe) secretion (to extracellular), no gene assigned. MetaNetX MNXR99533.
- Iron (Fe3+) + Ferrichrome minus Fe(III) -> Ferrichrome in the extracellular space. Ferrichrome Fe(III)-loading reaction (spontaneous), spontaneous (no gene). MetaNetX MNXR99536.
- 2 Ferrichrome + Reduced FMN -> 2 Fe2+ + 2 Ferrichrome minus Fe(III) + FMN + 2 H+ in the cytosol. Ferrichrome reductase, no gene assigned. MetaNetX MNXR99531.
- 2 Ferrichrome + Reduced riboflavin -> 2 Fe2+ + 2 Ferrichrome minus Fe(III) + 2 H+ + Riboflavin in the cytosol. Ferrichrome reductase, no gene assigned. MetaNetX MNXR99532.
- Hydrogen sulfide + 2 O2 -> 2 H+ + Sulfate in the cytosol. Hydrogen sulfide oxidation, no gene assigned. MetaNetX MNXR100493.
- ATP [cytosol] + H2O [cytosol] + Mercury charged 2 [cytosol] -> ADP [cytosol] + H+ [cytosol] + Mercury charged 2 [periplasm] + Phosphate [cytosol]. Mercury (Hg+2) ABC transporter (periplasm), encoded by EcolC_0247. MetaNetX MNXR100623.
- H+ [periplasm] + Mercury charged 2 [cytosol] -> H+ [cytosol] + Mercury charged 2 [periplasm]. Mercury (Hg+2) transport out via proton antiport (periplasm), encoded by EcolC_4103. MetaNetX MNXR100624.
- ATP [cytosol] + H2O [cytosol] + Molybdate [periplasm] -> ADP [cytosol] + H+ [cytosol] + Molybdate [cytosol] + Phosphate [cytosol]. Molybdate transport via ABC system (periplasm) (EC 3.6.3.29), encoded by (EcolC_2899 and EcolC_2898 and EcolC_2897) or (EcolC_1257 and EcolC_1255 and EcolC_1256 and EcolC_4101) or (EcolC_1257 and EcolC_1254 and EcolC_1255 and EcolC_1256). Rhea 22020, 22023; MetaNetX MNXR101689.
- 2 H+ [cytosol] + Magnesium [periplasm] <-> 2 H+ [periplasm] + Magnesium [cytosol]. Magnesium (Mg+2) transport in/out via proton antiport (periplasm), no gene assigned. MetaNetX MNXR101508.
- Magnesium [periplasm] -> Magnesium [cytosol]. Magnesium (+2) transport in via diffusion, encoded by EcolC_4192. Rhea 29827, 29828; MetaNetX MNXR101507.
- ATP [cytosol] + H2O [cytosol] + Magnesium [periplasm] -> ADP [cytosol] + H+ [cytosol] + Magnesium [cytosol] + Phosphate [cytosol]. Magnesium (Mg+2) ABC transporter (ubtake, periplasm) (EC 3.6.3.2), encoded by EcolC_3769. Rhea 10261, 10262; MetaNetX MNXR101505.
- Nitrous oxide [periplasm] <-> Nitrous oxide [cytosol]. Nitrious oxide transport (diffusion), spontaneous (no gene). MetaNetX MNXR101797.
- Nitric oxide [periplasm] <-> Nitric oxide [cytosol]. NO transport (diffusion), spontaneous (no gene). MetaNetX MNXR101998.
- 3 H+ [periplasm] + 2 Sodium [cytosol] -> 3 H+ [cytosol] + 2 Sodium [periplasm]. Sodium proton antiporter (H:NA is 1.5) (periplasm), encoded by EcolC_2439. Rhea 29249, 29250; MetaNetX MNXR101914.
- 2 H+ [periplasm] + Sodium [cytosol] -> 2 H+ [cytosol] + Sodium [periplasm]. Sodium proton antiporter (H:NA is 2) (periplasm), encoded by EcolC_3638. Rhea 29252, 29251; MetaNetX MNXR101915.
- H+ [periplasm] + Sodium [cytosol] -> H+ [cytosol] + Sodium [periplasm]. Sodium transport out via proton antiport (cytoplasm to periplasm), encoded by EcolC_2800 or EcolC_2407. Rhea 29422, 29420; MetaNetX MNXR101803.
- Ammonium [periplasm] <-> Ammonium [cytosol]. Ammonia reversible transport (periplasm), encoded by EcolC_3164 (can also be spontaneous). Rhea 28749, 28748; MetaNetX MNXR101950.
- O2 [periplasm] <-> O2 [cytosol]. O2 transport via diffusion (periplasm), spontaneous (no gene). MetaNetX MNXR102090.
- H+ [periplasm] + Phosphate [periplasm] <-> H+ [cytosol] + Phosphate [cytosol]. Phosphate reversible transport via symport (periplasm), encoded by EcolC_0706 or EcolC_0223. Rhea 29939, 29941; MetaNetX MNXR102872.
- ATP [cytosol] + H2O [cytosol] + Phosphate [periplasm] -> ADP [cytosol] + H+ [cytosol] + 2 Phosphate [cytosol]. Phosphate transport via ABC system (uptake, periplasm) (EC 3.6.3.27), encoded by EcolC_4268 and EcolC_4269 and EcolC_4267 and EcolC_4266. Rhea 24441, 24442; MetaNetX MNXR102870.
- 2 H+ [periplasm] + Selenate [periplasm] -> 2 H+ [cytosol] + Selenate [cytosol]. Selenate transport via proton symport (periplasm), encoded by EcolC_1257 and EcolC_1254 and EcolC_1255 and EcolC_1256. MetaNetX MNXR104328.
- Menaquinol 8 + Selenate -> H2O + Menaquinone 8 + Selenite in the cytosol. Selenate reductase, encoded by EcolC_2043 and EcolC_2042 and EcolC_2041 and EcolC_2040. Rhea 34939, 34940; MetaNetX MNXR104323.
- 4 Reduced glutathione + 2 H+ + Selenite -> Selenodiglutathione + Oxidized glutathione + 3 H2O in the cytosol. Selenate glutathione reductase, no gene assigned. Rhea 34906, 34903; KEGG R09367; MetaNetX MNXR104318.
- Selenodiglutathione + H+ + NADPH -> Glutathiolselenolate + Reduced glutathione + NADP+ in the cytosol. Selenate glutathione reductase II, no gene assigned. MetaNetX MNXR104319.
- Glutathiolselenolate + NADPH -> Reduced glutathione + NADP+ + Selenide in the cytosol. Selenate glutathione reductase III, no gene assigned. MetaNetX MNXR104320.
- Arsenate + 2 Reduced glutathione -> Arsenite + Oxidized glutathione + H2O in the cytosol. Arsenate reductase (EC 1.20.4.1), encoded by EcolC_0213 and EcolC_2536. MetaNetX MNXR96113.
- ATP [cytosol] + H2O [cytosol] + Sulfate [periplasm] -> ADP [cytosol] + H+ [cytosol] + Phosphate [cytosol] + Sulfate [cytosol]. Sulfate transport via ABC system (periplasm) (EC 3.6.3.25), encoded by (EcolC_1257 and EcolC_1254 and EcolC_1255 and EcolC_1256) or (EcolC_2899 and EcolC_2898 and EcolC_2897) or (EcolC_1257 and EcolC_1255 and EcolC_1256 and EcolC_4101). Rhea 10192, 10193; MetaNetX MNXR104655.
- H+ [periplasm] + Selenite [periplasm] -> H+ [cytosol] + Selenite [cytosol]. Selenite transport via proton symport (periplasm), encoded by EcolC_1257 and EcolC_1254 and EcolC_1255 and EcolC_1256. MetaNetX MNXR104445.
- Sulfur dioxide [periplasm] <-> Sulfur dioxide [cytosol]. SO2 transport via diffusion (periplasm), spontaneous (no gene). MetaNetX MNXR104456.
- H+ [periplasm] + Sulfate [periplasm] -> H+ [cytosol] + Sulfate [cytosol]. Sulfate transport in via proton symport (periplasm to cytoplasm), encoded by EcolC_2420. Rhea 28575, 28574; MetaNetX MNXR104466.
- ATP [cytosol] + H2O [cytosol] + Tungstate [periplasm] -> ADP [cytosol] + H+ [cytosol] + Phosphate [cytosol] + Tungstate [cytosol]. Tungstate transport via ABC system (periplasm) (EC 3.6.3.55), encoded by EcolC_2899 and EcolC_2898 and EcolC_2897. Rhea 35030, 35028; MetaNetX MNXR104978.
- ATP [cytosol] + H2O [cytosol] + Thiosulfate [periplasm] -> ADP [cytosol] + H+ [cytosol] + Phosphate [cytosol] + Thiosulfate [cytosol]. Thiosulfate transport via ABC system (periplasm) (EC 3.6.3.25), encoded by (EcolC_1257 and EcolC_1254 and EcolC_1255 and EcolC_1256) or (EcolC_1257 and EcolC_1255 and EcolC_1256 and EcolC_4101). Rhea 29872, 29873; MetaNetX MNXR104964.
- ATP [cytosol] + H2O [cytosol] + Salmochelin-S4-Fe-III [periplasm] -> ADP [cytosol] + H+ [cytosol] + Phosphate [cytosol] + Salmochelin-S4-Fe-III [cytosol]. Salmochelin S4 Fe III transport via ABC system periplasm, encoded by EcolC_3052 and EcolC_3056 and EcolC_3054 and EcolC_3055. MetaNetX MNXR104256.
- Iron (Fe3+) + Salmochelin-S4 -> Salmochelin-S4-Fe-III in the extracellular space. Salmochelin S4 Fe III binding spontaneous, spontaneous (no gene). MetaNetX MNXR104257.
- Iron (Fe3+) + Salmochelin-S2 -> Salmochelin-S2-Fe-III in the extracellular space. Salmochelin s2 Fe III sequestration, spontaneous (no gene). MetaNetX MNXR104248.
- ATP [cytosol] + H2O [cytosol] + Salmochelin-S2-Fe-III [periplasm] -> ADP [cytosol] + H+ [cytosol] + Phosphate [cytosol] + Salmochelin-S2-Fe-III [cytosol]. Salmochelin s2 Fe III transport via ABC system periplasm, encoded by EcolC_3052 and EcolC_3056 and EcolC_3054 and EcolC_3055. MetaNetX MNXR104247.
- ATP [cytosol] + Cadmium [cytosol] + H2O [cytosol] -> ADP [cytosol] + Cadmium [periplasm] + H+ [cytosol] + Phosphate [cytosol]. Cadmium (Cd+2) ABC transporter (periplasm) (EC 3.6.3.46, 3.6.3.3), encoded by EcolC_0247. Rhea 12134, 12135; MetaNetX MNXR96495.
- Cadmium [periplasm] -> Cadmium [cytosol]. Cadmium (+2) transport in via permease (no H+), encoded by EcolC_0658. Rhea 28709, 28708; MetaNetX MNXR96499.
- Cadmium [cytosol] + H+ [periplasm] -> Cadmium [periplasm] + H+ [cytosol]. Cadmium (Cd+2) transport out via proton antiport (periplasm), encoded by EcolC_4103 or EcolC_2910. Rhea 28740, 28741; MetaNetX MNXR96497.
- ATP [cytosol] + Co2+ [cytosol] + H2O [cytosol] -> ADP [cytosol] + Co2+ [periplasm] + H+ [cytosol] + Phosphate [cytosol]. Cobalt (Co+2) ABC transporter (periplasm), encoded by EcolC_0247. Rhea 32782, 32779; MetaNetX MNXR96819.
- Co2+ [periplasm] -> Co2+ [cytosol]. Cobalt transport in via permease (no H+), encoded by EcolC_0658 or EcolC_4192. Rhea 28579, 28580; MetaNetX MNXR96821.
- Co2+ [cytosol] + H+ [periplasm] -> Co2+ [periplasm] + H+ [cytosol]. Cobalt (Co+2) transport out via proton antiport (periplasm), encoded by EcolC_2910 or EcolC_4103. MetaNetX MNXR96820.
- H+ [periplasm] + Manganese [cytosol] -> H+ [cytosol] + Manganese [periplasm]. Manganese (Mn+2) transport out via proton antiport (periplasm), encoded by EcolC_4103 or EcolC_2910. MetaNetX MNXR101669.
- Manganese [periplasm] -> Manganese [cytosol]. Manganese transport in via permease (no H+), encoded by EcolC_0658. Rhea 28702, 28699; MetaNetX MNXR101670.
- ATP [cytosol] + H2O [cytosol] + Nickel [periplasm] -> ADP [cytosol] + H+ [cytosol] + Nickel [cytosol] + Phosphate [cytosol]. Nickel transport via ABC system (uptake, periplasm) (EC 3.6.3.24), encoded by (EcolC_0240 and EcolC_0239 and EcolC_0238 and EcolC_0237 and EcolC_0236) or EcolC_3769. Rhea 15557, 15558; MetaNetX MNXR101959.
- ATP [cytosol] + H2O [cytosol] + Nickel [cytosol] -> ADP [cytosol] + H+ [cytosol] + Nickel [periplasm] + Phosphate [cytosol]. Nickle (Ni+2) ABC transporter (periplasm) (EC 3.6.3.24), encoded by EcolC_0247. Rhea 15560, 15559; MetaNetX MNXR101955.
- Nickel [periplasm] -> Nickel [cytosol]. Nickel (+2) transport in via permease (no H+), encoded by EcolC_4192. Rhea 29833, 29831; MetaNetX MNXR101958.
- H+ [periplasm] + Nickel [cytosol] -> H+ [cytosol] + Nickel [periplasm]. Nickle (Ni+2) transport out via proton antiport (periplasm), encoded by EcolC_4103 or EcolC_2910. MetaNetX MNXR101956.
- H+ [periplasm] + Nitrite [periplasm] <-> H+ [cytosol] + Nitrite [cytosol]. Nitrite transport in via proton symport, reversible (periplasm), encoded by EcolC_0345 or EcolC_2400. MetaNetX MNXR101984.
- Nitrite [cytosol] + Nitrate [periplasm] -> Nitrite [periplasm] + Nitrate [cytosol]. Nitrate transport in via nitrite antiport (periplasm), encoded by EcolC_2400 or EcolC_2187. Rhea 28746, 28743; MetaNetX MNXR101995.
- ATP [cytosol] + H2O [cytosol] + Potassium [periplasm] -> ADP [cytosol] + H+ [cytosol] + Potassium [cytosol] + Phosphate [cytosol]. Potassium ABC transporter (periplasm) (EC 3.6.3.10, 3.6.3.12), encoded by EcolC_2958 and EcolC_2959 and EcolC_2960. Rhea 16777, 16778; MetaNetX MNXR100657.
- H+ [periplasm] + Potassium [cytosol] -> H+ [cytosol] + Potassium [periplasm]. Potassium transport out via proton antiport (periplasm), encoded by EcolC_2407 or EcolC_2800 or EcolC_0362 or EcolC_3608. Rhea 29470, 29467; MetaNetX MNXR100939.
- H+ [periplasm] + Potassium [periplasm] -> H+ [cytosol] + Potassium [cytosol]. Potassium transport in via proton symport (periplasm), encoded by (EcolC_2334 and EcolC_0424 and EcolC_4161) or EcolC_2377 or EcolC_4247. Rhea 28490, 28493; MetaNetX MNXR100951.
- ATP [cytosol] + H2O [cytosol] + Zinc [cytosol] -> ADP [cytosol] + H+ [cytosol] + Phosphate [cytosol] + Zinc [periplasm]. Zinc (Zn+2) ABC transporter, efflux (periplasm) (EC 3.6.3.5), encoded by EcolC_0247. Rhea 20622, 20624; MetaNetX MNXR105277.
- Zinc [periplasm] -> Zinc [cytosol]. Zinc transport in via permease (no H+), encoded by EcolC_0658. Rhea 29353, 29351; MetaNetX MNXR105280.
- H+ [periplasm] + Zinc [cytosol] -> H+ [cytosol] + Zinc [periplasm]. Zinc (Zn+2) transport out via proton antiport (periplasm), encoded by EcolC_4103 or EcolC_2910. Rhea 28842, 28840; MetaNetX MNXR105278.
- ATP [cytosol] + H2O [cytosol] + Zinc [periplasm] -> ADP [cytosol] + H+ [cytosol] + Phosphate [cytosol] + Zinc [cytosol]. Zinc (Zn+2) transport via ABC system (periplasm) (EC 3.6.3.5), encoded by EcolC_1775 and EcolC_1773 and EcolC_1774. Rhea 29796, 29798; MetaNetX MNXR105281.

Genes: EcolC_3074, EcolC_3073, EcolC_3072, EcolC_3071, EcolC_0213, EcolC_2536, EcolC_2407, EcolC_0504, EcolC_0247, EcolC_4103, EcolC_2910, EcolC_3504, EcolC_2038, EcolC_0658, EcolC_4192, EcolC_3536, EcolC_3132, EcolC_2317, EcolC_3060, EcolC_3052, EcolC_3056, EcolC_3054, EcolC_3055, EcolC_0662, EcolC_3688, EcolC_3506, EcolC_3508, EcolC_3507, EcolC_2661, EcolC_0304, EcolC_1278, EcolC_0742, EcolC_0741, EcolC_0740, EcolC_0739, EcolC_2899, EcolC_2898, EcolC_2897, EcolC_1257, EcolC_1255, EcolC_1256, EcolC_4101, EcolC_1254, EcolC_3769, EcolC_0240, EcolC_0239, EcolC_0238, EcolC_0237, EcolC_0236, EcolC_0345, EcolC_2400, EcolC_2187, EcolC_2958, EcolC_2959, EcolC_2960, EcolC_2439, EcolC_3638, EcolC_2800, EcolC_2334, EcolC_0424, EcolC_4161, EcolC_2377, EcolC_4247, EcolC_3164, EcolC_0362, EcolC_3608, EcolC_0706, EcolC_0223, EcolC_4268, EcolC_4269, EcolC_4267, EcolC_4266, EcolC_2043, EcolC_2042, EcolC_2041, EcolC_2040, EcolC_2420, EcolC_1775, EcolC_1773, EcolC_1774